# Ramelteon Drug Metabolism Action Pathway (SMP0143410, PW145078)

Organism: Homo sapiens
Category: Drug Action

## Compounds and other labels in the diagram
Ramelteon